Automatic matches of the figure's words to Homo sapiens gene names (unchecked): HLA-A, HLA-B, B2M, EGFR, FGFR3, ERBB2, FGFR1, IGF1R, LTBR, CUL3, BIRC2, KEAP1, FADD, PTEN, CASP8, TRAF3, NFE2L2, CCND1, CDKN2A, FAT1, CDK6, TP63, CTNNB1, AJUBA, MYC, E2F1, RB1, TP53
Automatic matches of the figure's words to Mus musculus gene names (unchecked): ras, B2m, Egfr, Fgfr3, Erbb2, Fgfr1, Igf1r, Ltbr, Cul3, Birc2, Keap1, Fadd, Pik3ca, Pten, Casp8, Traf3, Nfe2l2, Ccnd1, Cdkn2a, Fat1, Cdk6, Ctnnb1, Ajuba, Myc, E2f1, Rb1

Caption: Deregulation of signaling pathways and transcription factors. Key affected pathways, components, and inferred functions, are summarized in the main text and Section S7 for n = 279 samples. The frequency (%) of genetic alterations for HPV(−)and HPV(+)tumors are shown separately within sub-panels and highlighted. Also see , Parts I and II. Pathway alterations include homozygous deletions, focal amplifications, and somatic mutations. Activated and inactivated pathways/genes, and activating or inhibitory symbols are based on predicted effects of genome alterations and/or pathway functions.
Paper: Comprehensive genomic characterization of head and neck squamous cell carcinomas. . Nature. 2015 Jan 29;517(7536):576-582. PMC4311405, F5
Pathway figure: Deregulation of signaling pathways and transcription factors
